EC 1.14.13.46: (-)-menthol monooxygenase

Reaction catalysed:
- (-)-menthol + NADPH + O2 + H(+) = 1,4-menthane-3,8-diol + NADP(+) + H2O
Class: Oxidoreductases (EC 1.-.-.-) > Acting on paired donors, with incorporation or reduction of molecular oxygen. The oxygen incorporated need not be derived from O2 (EC 1.14.-.-) > With NADH or NADPH as one donor, and incorporation of one atom of oxygen (EC 1.14.13.-)
Rhea reactions: (-)-menthol + NADPH + O2 + H(+) = 1,4-menthane-3,8-diol + NADP(+) + H2O (RHEA:11648)
